NEK8 (Homo sapiens): relations recorded in HumanCyc
These relations were computed from reaction records, so a cited paper may support only one of the underlying steps.

NEK8 catalyses a step that follows the step catalysed by OGA [PMID 11788610].